Curated chemical-gene interactions, Comparative Toxicogenomics Database
Organism: Rattus norvegicus

Effects on cell and tissue processes:
- the compound analog inhibits the reaction [manganese chloride results in decreased cell population proliferation], in Astrocytes, Cell Line, Tumor (PMID 21704098)

Compound: benzyloxycarbonyl aspartyl-glutamyl-valyl-aspartyl-chloromethyl ketone (MeSH C120992)
